Caption: Possible models of oncogenicity. In model 1, genetic alterations in any of the PI3K pathway members lead to amplification of PI3K signaling. In model 2, alterations of RTKs, RAS or PTEN in addition to mutant PIK3CA lead to activation of non-overlapping pathways or disrupt negative feedback loops to enhance PI3K signaling. In model 3, oncogenic RAS leads to tumorigenesis via a mechanism independent of PI3K. In model 4, loss of PTEN leads to p53-dependent cellular senescence, which may be overcome by acquisition of an additional mutation in the pathway. In model 5, activation of PI3K is enhanced through interactions with oncogenic RAS. PI3K, phosphoinositide 3-kinase; RTKs, receptor tyrosine kinases.
Paper: PI3K pathway alterations in cancer: variations on a theme. TL Yuan, et al. Oncogene. ;27(41):5497-5510. PMC3398461, F2
Pathway figure: Possible models of oncogenicity
